Sodium Chloride, Dietary
Homo sapiens, Comparative Toxicogenomics Database, MeSH D017673

Interactions in context:
- CALY protein promotes the reaction [Sodium Chloride, Dietary results in increased expression of EPHX2 protein] (PMID 30753204)
- CALY protein results in increased susceptibility to Sodium Chloride, Dietary (PMID 30753204)
- [CALY protein results in increased susceptibility to Sodium Chloride, Dietary] which results in increased expression of CYP4A10 protein (PMID 30753204)

Effects on cell and tissue processes:
- CALY protein promotes the reaction [Sodium Chloride, Dietary results in increased lipid oxidation], in Urine (PMID 30753204)
- CALY protein promotes the reaction [[Sodium Chloride, Dietary results in increased lipid oxidation] which results in increased abundance of Thiobarbituric Acid Reactive Substances], in Urine (PMID 30753204)
- Sodium Chloride, Dietary promotes the reaction [CALY protein results in increased positive regulation of systemic arterial blood pressure], in Cardiovascular System (PMID 30753204)
- Sodium Chloride, Dietary affects the reaction [Dinoprostone affects regulation of blood pressure], in Cardiovascular System (PMID 3881881)
